Complex: STAGA complex
Organism: Homo sapiens
Source: CORUM
Purification: affinity chromatography technology; anti tag coimmunoprecipitation
Reference: PMID 11564863
Three other subunits of the complex were found in the analysis, which have not been further characterized: STAF60, STAF55, STAF46.
Synonyms: STAGA coactivator complex; SPT3-TAF9-GCN5 acetyltransferase complex
Functions: histone acetyltransferase activity; nucleus; DNA topological change; DNA damage response; positive regulation of DNA-templated transcription; chromosome organization

Subunits (12):
- SUPT3H (SPT3 homolog, SAGA and STAGA complex component): Transcription initiation protein SPT3 homolog
- TAF10 (TATA-box binding protein associated factor 10): Transcription initiation factor TFIID subunit 10
- KAT2A (lysine acetyltransferase 2A): Histone acetyltransferase KAT2A
- TAF12 (TATA-box binding protein associated factor 12): Transcription initiation factor TFIID subunit 12
- TRRAP (transformation/transcription domain associated protein): Transformation/transcription domain-associated protein
- TADA3 (transcriptional adaptor 3): Transcriptional adapter 3
- SF3B3 (splicing factor 3b subunit 3): Splicing factor 3B subunit 3
- TADA1 (transcriptional adaptor 1): Transcriptional adapter 1
- TAF6L (TATA-box binding protein associated factor 6 like): TAF6-like RNA polymerase II p300/CBP-associated factor-associated factor 65 kDa subunit 6L
- TAF9 (TATA-box binding protein associated factor 9): Transcription initiation factor TFIID subunit 9
- TAF5L (TATA-box binding protein associated factor 5 like): TAF5-like RNA polymerase II p300/CBP-associated factor-associated factor 65 kDa subunit 5L
- SUPT7L (SPT7 like, STAGA complex subunit gamma): STAGA complex 65 subunit gamma
